# ORP1A, oxysterol binding protein-related protein 1A (Arabidopsis thaliana)

Lipid-related gene in the LIPID MAPS Proteome Database (LMP010716). Gene ID 817653. UniProt O80866.

Synonyms: F7F1.23; F7F1_23; ORP1A; OSBP(oxysterol binding protein)-related protein 1A
Alternate names: oxysterol binding protein-related protein 1A
Function: May be involved in the transport of sterols. {ECO:0000250}.
Similarity: Belongs to the OSBP family. {ECO:0000305}.
Similarity: Contains 1 PH domain. {ECO:0000255 PROSITE- ProRule:PRU00145}.
Tissue Specificity: Expressed in roots and at lower levels in stems. {ECO:0000269 PubMed:16897474}.
GO function: lipid binding (IEA)
GO process: lipid transport (IEA)
Domains: Oxysterol-binding protein; Pleckstrin homology domain; Pleckstrin homology-like domain